A KEGG ortholog group

Pathways:
Biofilm formation - Pseudomonas aeruginosa (map02025)

Functional classification:
Enzymes > 2. Transferases > 2.7  Transferring phosphorus-containing groups > 2.7.7  Nucleotidyltransferases > 2.7.7.65  this ortholog

Name of this ortholog: diguanylate cyclase
KEGG ortholog K21022
Symbol: roeA
EC: 2.7.7.65

Genes in model organisms:
Pseudomonas aeruginosa PAO1: PA1107

Cross-references:
COG: COG2199
GO: 0052621

References:
Merritt JH et al. Specific control of Pseudomonas aeruginosa surface-associated behaviors by two c-di-GMP diguanylate cyclases. MBio 1:e00183-10 (2010) PMID:20978535
